MNXR120543: reaction in the MetaNetX namespace

Reaction: 4-Hydroxy-3-methylbenzaldehyde + a reduced two electron carrier = 4-hydroxy-3-methylbenzyl alcohol + Acceptor
Not balanced or not checked.

The same reaction in each source database:
- MetaCyc RXN-16968: 4-hydroxy-3-methylbenzyl alcohol + an oxidized electron carrier => 4-hydroxy-3-methylbenzaldehyde + a reduced two electron carrier
- ModelSEED rxn43325: Acceptor + 4-hydroxy-3-methylbenzyl alcohol = Donor-H2 + 4-hydroxy-3-methylbenzaldehyde
